MNXR191867: L-ascorbate:hydrogen-peroxide oxidoreductase

Reaction: 2 monodehydro-L-ascorbate radical + 2 H2O = 2 L-ascorbate + H2O2
Mass and charge balanced.
EC numbers: 1.11.1.11 (L-ascorbate peroxidase)

The same reaction in each source database:
- KEGG R09540: 2 Ascorbate + Hydrogen peroxide <=> 2 Monodehydroascorbate + 2 H2O
- MetaCyc RXN-3521 (L-ascorbate:hydrogen-peroxide oxidoreductase): 2 L-ascorbate + hydrogen peroxide + 2 H+ => 2 monodehydroascorbate radical + 2 H2O
- Rhea 30263: 2 L-ascorbate + H2O2 = 2 monodehydro-L-ascorbate radical + 2 H2O
